The Uncharacterized Transmembrane Protein (UTMP) Family (TC 9.B.428)
============================================================

Transporter Classification Database family. Class 9: Incompletely Characterized Transport Systems; subclass 9.B: Putative transport proteins.

The Uncharacterized Transmembrane Protein (UTMP) Family

The members of this family have about 200 amino acyl residues with 5 TMSs. They are found in a variety of non-cultured bacteria and none is from a well characterized bacterium..